Caption: Schematic representation of the RIM101 signaling pathway and its potential involvement in S. cerevisiae mating. The fungal-specific RIM101 signaling pathway is based on the proteolytic processing of the Rim101 transcription factor. The integral membrane proteins Rim21, Dfg6 and Rim9 constitute a surface response complex that recruits the arrestin-like Rim8 at the plasma membrane. Downstream ESCRT proteins Stp22, Vsp24 and Snf7 are recruited in a Rim8-dependent manner to constitute a platform on which the proteolytic complex (Ygr122w, Rim20 and Rim13) forms. The calpain-like cysteine protease Rim13 then cleaves Rim101, inducing its nuclear localization and cellular transcriptional response. We propose that Rim101 targets include genes responsible for the sexual agglutination response among other genes that mediate mating. Apart from SNF7 and STP22, which were not present in our gene deletion library screen, all genes in the RIM101 pathway were found to be required for the creeping phenotype (Fig. ; Table S3, Supporting Information). Adapted from Ost et al. ().
Paper: Creeping yeast: a simple, cheap and robust protocol for the identification of mating type in Saccharomyces cerevisiae. Samantha D M Arras, et al. FEMS Yeast Res. 2022;22(1):foac017. PMC9202641, F6
Pathway figure: Creeping yeast: a simple, cheap and robust protocol for the identification of mating type in Saccharomyces cerevisiae
